Occurrence, Cytoplasmic vacuolization (Bile duct cell) leads to Induction, Microvesicular fat
Key event relationship 855, AOP-Wiki
Upstream event: Occurrence, Cytoplasmic vacuolization (Bile duct cell)
Downstream event: Induction, Microvesicular fat

Part of:
- Phospholipase A2 (LPLA2) inhibitors leading to hepatotoxicity (AOP 130)